Possible Homo sapiens genes, matched automatically to the figure's text: SIRT1, CDKN1A, TCEAL1, NSG1, H3P16, CDKN2A, H3P10, TP53, TP63, TP73, PRKAA1, PRKAA2, PRKAB1, PRKAB2, PRKAG1, PRKAG2, PRKAG3

Caption: A schematic diagram illustrating the underlying mechanism of melatonin-mediated anti-senescence effect in OVX rats. Estrogen deficiency results in a bone loss and bone microstructure deterioration. BMMSCs derived from OVX rats (OVX BMMSCs) show that estrogen deficiency did not directly cause stem cell senescence, but exposure to low levels of oxidative stress rapidly induced premature senescence in OVX BMMSCs. Melatonin prevents oxidative stress-induced senescence in OVX BMMSCs and subsequently restores their impaired osteogenic capacity via activation of the AMPK-SIRT1 signaling pathway through melatonin receptors. Intravenous administration of melatonin ameliorates bone loss in OVX rats and preserves the anti-senescence property of BMMSCs.
Paper: Melatonin Improves the Resistance of Oxidative Stress-Induced Cellular Senescence in Osteoporotic Bone Marrow Mesenchymal Stem Cells. Weikai Chen, et al. Oxid Med Cell Longev. 2022;2022:7420726. PMC8789417, F9
Pathway figure: Melatonin Improves the Resistance of Oxidative Stress-Induced Cellular Senescence in Osteoporotic Bone Marrow Mesenchymal Stem Cells
